Beta-alanine biosynthesis in Pongo abelii (Sumatran orangutan) (Pongo pygmaeus abelii)

Class: Amino-acid biosynthesis

Member: Dihydropyrimidine dehydrogenase [NADP(+)], gene DPYD, UniProt Q5R895, EC 1.3.1.2
  uracil + NADPH + H(+) => 5,6-dihydrouracil + NADP(+) [RHEA:18093]
  thymine + NADPH + H(+) => 5,6-dihydrothymine + NADP(+) [RHEA:58284]
  Cofactors: FAD, FMN, [4Fe-4S] cluster
  Location: Cytoplasm, cytosol
  Evidence for the pathway: by similarity
Member: Beta-ureidopropionase, gene UPB1, UniProt Q5RBM6, EC 3.5.1.6
  3-(carbamoylamino)propanoate + H2O + 2 H(+) = beta-alanine + NH4(+) + CO2 [RHEA:11184]
  3-(carbamoylamino)-2-methylpropanoate + H2O + 2 H(+) = (R)-3-amino-2-methylpropanoate + NH4(+) + CO2 [RHEA:37339]
  Location: Cytoplasm
  Evidence for the pathway: by similarity
